Feedback reactivation of MAPK signaling
New therapeutic strategies for BRAF mutant colorectal cancers. Ryan B. Corcoran. J Gastrointest Oncol. 2015 Dec;6(6):650-659. PMC4671849, F1

Feedback reactivation of MAPK signaling. (Left) In BRAF mutant CRCs, at baseline, MAPK pathway activity and ERK activation is driven primarily by mutant BRAF. (Right) Upon addition of a BRAF inhibitor, signaling output from mutant BRAF is blocked and there is a transient suppression of ERK activation and MAPK signaling. However, in some BRAF mutant CRCs, EGFR (and possibly other RTKs) drives feedback activation of RAS and CRAF, leading to reactivation of ERK and restoration of MAPK signaling. MAPK, mitogen-activated protein kinase; BRAF, V-raf murine sarcoma viral oncogene homolog B; CRC, colorectal cancer; EGFR, epidermal growth factor receptor; RTK, receptor tyrosine kinase; RAS, rat sarcoma viral oncogene homolog; CRAF, V-raf-1 murine leukemia viral oncogene homolog 1; MEK, mitogen-activated extracellular signal-related kinase kinase.
